Organism: Homo sapiens
Modification: phosphorylation

Substrates and sites (the sources may list a subunit or partner of the modifying enzyme):
ARHGAP18: Thr154 [SIGNOR, Sparser; PMID 33092266]; Ser156 [SIGNOR, Sparser; PMID 33092266]; Thr158 [SIGNOR, Sparser; PMID 33092266]
BCAR1: Ser428 [REACH, SIGNOR; PMID 30422386]
CLIP1: Ser312 [HPRD, PhosphoSite]
EGFR: Thr678 [HPRD, PhosphoSite, phosphoELM]
[this protein]: Ser544 [HPRD, KEA, PhosphoSite, phosphoELM; PMID 17192257, 18669648, 18691976, 19651622]; Thr550 [HPRD, KEA, PhosphoSite, phosphoELM; PMID 17192257]

Enzyme: PKN3
Protein name: Serine/threonine-protein kinase N3